A lipid-related gene of Macaca mulatta (LIPID MAPS Proteome Database).

Similarity: Belongs to the thiolase family.
KEGG pathways: Butanoate metabolism; C5 isoprenoid biosynthesis, mevalonate pathway; Carbon metabolism; Fatty acid degradation; Fatty acid metabolism; Glyoxylate and dicarboxylate metabolism; Lysine degradation; Metabolic pathways; Propanoate metabolism; Pyruvate metabolism; Synthesis and degradation of ketone bodies; Terpenoid backbone biosynthesis; Tryptophan metabolism; Valine, leucine and isoleucine degradation
GO function: acetyl-CoA C-acetyltransferase activity (IEA)
GO component: extracellular vesicular exosome (IEA); mitochondrial inner membrane (IEA)
Domains: Thiolase; Thiolase, C-terminal; Thiolase, N-terminal; Thiolase, active site; Thiolase, acyl-enzyme intermediate active site; Thiolase, conserved site; Thiolase-like; Thiolase-like, subgroup

This is ACAT1, acetyl-CoA acetyltransferase 1 (Macaca mulatta).